Regulated cell death pathways
Emerging Roles of Regulated Cell Death-mediated Inflammation in Pathophysiology of Ocular Diseases. Nader Sheibani, et al. J Ophthalmic Vis Res. 2026;21(NA). PMC13254734, F1

Schematic representation of regulated cell death pathways. Apoptosis can proceed through either the intrinsic (mitochondria-mediated) or extrinsic (death receptor-mediated) pathway involving FAS or TNFR1 activation, typically without triggering inflammation. In contrast, regulated necrotic pathways—including necroptosis, pyroptosis, and ferroptosis—lead to inflammatory cell death. Necroptosis is initiated by TNFR1 activation, resulting in phosphorylation of RIPK3 and MLKL. Oligomerized pMLKL forms pores in the plasma membrane, leading to membrane rupture and necroptotic death. Pyroptosis involves inflammasome formation and activation of procaspase-1, which cleaves Gasdermin D and pro–IL-1β/IL-18. The N-terminal fragment of Gasdermin D forms membrane pores, promoting the release of IL-1β and other proinflammatory mediators that amplify inflammation and cell death. Ferroptosis is driven by iron-dependent Fenton reactions and lipid peroxidation. The antioxidant enzyme GPX4 inhibits lipid peroxidation and protects against ferroptosis. The image was adapted from Upadhyay and Bonilha.[96] MOMP, mitochondrial outer membrane permeabilization;FADD, Fas-associated death domain; TRADD, TNF receptor-associated death domain; TRAF2, TNF receptor-associated factor 2; GR, glutathione reductase; ASC, apoptosis-associated speck-like protein containing a caspase recruitment domain. Other abbreviations are defined in the text

Possible Homo sapiens genes, matched automatically to the figure's text: FAS, FADD, TRADD, TRAF2, CASP8, RIPK1, CASP9, CASP3, RIPK3, CASP1, IL1B, GPX4, MLKL, IL18
